Sirtuin-dependent metabolic and epigenetic regulation of macrophages during tuberculosis
Sirtuin-dependent metabolic and epigenetic regulation of macrophages during tuberculosis. Kangling Zhang, et al. Front Immunol. 2023;14:1121495. PMC10040548, F5

Regulation of Histone acetylation and deacetylation by metabolism-generated acetyl-CoA and NAD+. Acetyl-CoA is an essential co-substrate of histone acetyltransferase (HAT) that is mainly generated from glycolysis and fatty-aid β-oxidation; it is required for histone acetylation, amino acid acetylation including forming n-acetyl-aspartate (NAA), n-acetyl-glutamate (NAG), and n-acetyl-ornithine (NAO), and fatty-acid synthesis. NAD+ is an essential co-substrate of NAD+-dependent histone deacetylases that includes Sirtuin proteins. NAD+ is consumed by glycolysis (2 molecules) and TCA cycle (3 molecules), whereas it is regenerated from NADH oxidation via conversion of pyruvate into lactate and through ETC complex I. NAD+ is biosynthesized from quinolinic acid, the end product of tryptophan metabolism, catalyzed by the rate-limiting enzyme quinolinate phosphoribosyl transferase (QPRT). The NAD+de novo biosynthesis pathway is coupled with and regulated by the NAD+ salvage pathway. Regulation of NAD+ usage and production in MΦs controls Sirt deacetylase activity, and hence, histone acetylation level. Additional Symbols: ACLY, ATP-citrate lyase; NAM, niacinamide; NAMPT, nicotinamide phosphoribosylransferase; NMN, nicotinamide mononucleotide; NMNAT, nicotinamide nucleotide adenylyltransferase; Orn, ornithine; PHGDH, phosphoglycerate dehydrogenase; p-Pyr, phosphopyruvate.

Possible Homo sapiens genes, matched automatically to the figure's text: PHGDH, MAL, CIT, QPRT, NAMPT
Possible Mus musculus genes, matched automatically to the figure's text: Phgdh, H20, Mal, Cit, Qprt, Nampt, ac
